Pathway figure: A bacterial sensor of plant cell contact controls the transcriptional induction of Ralstonia solanacearum pathogenicity genes
Paper: A bacterial sensor of plant cell contact controls the transcriptional induction of Ralstonia solanacearum pathogenicity genes. Didier Aldon, et al. EMBO J. 2000 May 15;19(10):2304-2314. PMC384368, F1

Caption: Fig. 1. Model of regulation of the R.solanacearum Hrp type III secretion system in response to plant signal(s). Above, genetic organization of the hrp gene cluster, with grey arrows showing the orientation and length of the hrp transcriptional units. A new nomenclature has distinguished hrp and hrc (for hrp-conserved) genes, the latter are homologues of type III secretion genes of animal pathogens and are predicted to encode components of the type III secretion apparatus. Four proteins, the harpin PopA, PopB, PopC and HrpY have been described to be secreted by the Hrp pathway into the extracellular medium. HrpY is the structural component of the Hrp pilus, an essential extracellular structure involved in PopA secretion. The outer membrane protein PrhA controls the plant-responsive regulatory cascade composed of PrhJ, HrpG and HrpB, the final activator of hrp transcription units 1–4 and 7. Two additional regulatory components (dotted lines) have recently been identified (B.Brito and S.Genin, unpublished). The HrpG protein integrates another hrp-inducing signal pathway, which is dependent on the nutrient/metabolic status of the bacterium. This model is based on data compiled from , , , and .
